Phosphatidylethanolamine biosynthesis in Clostridium botulinum (strain Hall / ATCC 3502 / NCTC 13319 / Type A)

Class: Phospholipid metabolism

Sub-pathway: phosphatidylethanolamine from CDP-diacylglycerol
Step 2 of 2: Phosphatidylserine decarboxylase proenzyme, gene psd (CBO0025), UniProt A5HXS0, EC 4.1.1.65
  a 1,2-diacyl-sn-glycero-3-phospho-L-serine + H(+) = a 1,2-diacyl-sn-glycero-3-phosphoethanolamine + CO2 [RHEA:20828]
  Cofactors: pyruvate
  Location: Cell membrane; Peripheral membrane protein
  Evidence for the pathway: by sequence model
